IDH1 (isocitrate dehydrogenase 1 (NADP+), soluble)
Signalling relations curated in SPIKE. Organism: Homo sapiens.

- Interacts with: ZHX1 (IP) [PMID 16713569]